MNXR207046: reaction in the MetaNetX namespace

Reaction: PMF [side 1] + Thiomethyl-sulphoxide-acetaminophen-glucuronide [side 1] = PMF [side 2] + Thiomethyl-sulphoxide-acetaminophen-glucuronide [side 2]
Mass and charge balanced. Transport between compartments.
Compounds:
- PMF (MNXM01; mnx:PMF), H, charge 1, SMILES [H+]
- Thiomethyl-sulphoxide-acetaminophen-glucuronide (MNXM744955; biggM:tsacmgluc), C15H19NO9S, charge 0, SMILES CC(=O)NC1=CC(S(C)=O)=C(OC2OC(C(=O)O)C(O)C(O)C2O)C=C1

The same reaction in each source database:
- VMH TSACMGLUCt2: h [extracellular] + thiomethyl-sulphoxide-acetaminophen-glucuronide [extracellular] => h [cytosol] + thiomethyl-sulphoxide-acetaminophen-glucuronide [cytosol]
- VMH TSACMGLUCt2pp: h [periplasm] + thiomethyl-sulphoxide-acetaminophen-glucuronide [periplasm] => h [cytosol] + thiomethyl-sulphoxide-acetaminophen-glucuronide [cytosol]
